Dock1 (MGI:MGI:2429765)
GO-CAM causal activity model. Organism: Mus musculus.

Annotated activities:
- Dock1 acts causally upstream of or within hematopoietic progenitor cell differentiation [genetic interaction: PMID 24029230]
- Dock1 acts causally upstream of or within cell migration [direct assay: PMID 15728191]